Regulated operon: yclF
Species: Bacillus subtilis 168
Database: DBTBS 4.1

Genes
Genes Synonyms Direction Genome position Function COG ID
yclF
- 415803..417281

 

Operon evidence: upstream and downstream genes are on the opposite strand
Reference:

Promoters

Binding factor Regulation Location Absolute position Binding seq.(cis-element) Experimental evidence
Hpr Positive ND 417769..417797 AATGAGTATAAATTATATTGACACAAGTA Caldwell R, et al. (2001): AR HM
Hpr Positive ND 417741..417769 ATTATATAAGAATATGATTTTTATAATAC Caldwell R, et al. (2001): AR HM

Terminator

Terminator sequence Absolute position Position from stop codon Free energy [kcal/mol] Downstream of
AGAAACAGCCCGCGGATGTTGATCTGCGGGCTGTTTTTTATTGATCAA
     >>>>>>>>>>>>    <<<<<<<<<<<<
416200..416227
-424..-397
-25.2
yclF
